pepstatin
Sus scrofa, Comparative Toxicogenomics Database, MeSH C031375

Pepstatin results in decreased activity of protein:
- LTA4H (PMID 21670530)

Pepstatin analog results in decreased activity of protein:
- PGA5 (PMID 1478780)
